BTB/POZ domain-containing protein 3/6
KEGG ortholog K10478
Symbol: BTBD3_6

Functional classification:
  KEGG Orthology (KO) > Brite Hierarchies > Protein families: genetic information processing > Ubiquitin system
  Ubiquitin system > Ubiquitin ligases (E3) > Multi subunit Ring-finger type E3 > Cul3 complex > Adoptor and target recognizing subunit (BTB)

Genes in model organisms:
  Homo sapiens (human): BTBD3, BTBD6
  Mus musculus (house mouse): Btbd3, Btbd6
  Drosophila melanogaster (fruit fly): lute
  Rattus norvegicus (rat): Btbd3, Btbd6
  Danio rerio (zebrafish): btbd6a, btbd6b, btbd3b, btbd3a

References:
  Matsui A et al. BTBD3 controls dendrite orientation toward active axons in mammalian neocortex. Science 342:1114-8 (2013) PMID:24179155
